# Purinergic receptor P2Y, G-protein coupled, 12 (gene P2RY12, UniProt Q0IIL0, BMDBP02583)

Organism: Bos taurus
Type: enzyme
General function: Involved in adenosine receptor activity, G-protein coupled

## Associated metabolites
ADP